MNXR195967: reaction in the MetaNetX namespace

Reaction: premithramycin A3' (MNXM1372054) + dTDP (MNXM152) + 3 H(+) (MNXM1) = premithramycin A2' (MNXM1372562) + dTDP-beta-D-mycarose (MNXM8568)
Mass and charge balanced.
EC numbers: 2.4.1

The same reaction in each source database:
- KEGG R06718: Premithramycin A2' + dTDP-D-mycarose <=> Premithramycin A3' + dTDP
- MetaCyc RXN-13377: premithramycin A2 + dTDP-alpha-D-mycarose => 9-demethylpremithramycin A3 + dTDP + H+
